MNXR104886: Thiamine diphosphokinase

Reaction: H(+) + thiamine diphosphate + AMP = ATP + thiamine
Mass and charge balanced.
Compounds:
- H(+) (MNXM1; mnx:PROTON), H, charge 1, SMILES [H+]
- thiamine diphosphate (MNXM256; chebi:58937), C12H16N4O7P2S, charge -2, SMILES CC1=NC(N)=C(C[N+]2=CSC(CCOP(=O)([O-])OP(=O)([O-])[O-])=C2C)C=N1
- AMP (MNXM728294; chebi:456215), C10H12N5O7P, charge -2, SMILES NC1=NC=NC2=C1N=CN2[C@@H]1O[C@H](COP(=O)([O-])[O-])[C@@H](O)[C@H]1O
- ATP (MNXM3; chebi:30616), C10H12N5O13P3, charge -4, SMILES NC1=NC=NC2=C1N=CN2[C@@H]1O[C@H](COP(=O)([O-])OP(=O)([O-])OP(=O)([O-])[O-])[C@@H](O)[C@H]1O
- thiamine (MNXM730135; chebi:18385), C12H17N4OS, charge 1, SMILES CC1=NC=C(C[N+]2=CSC(CCO)=C2C)C(N)=N1
EC numbers: 2.7.6.2 (thiamine diphosphokinase)

The same reaction in each source database:
- BiGG TMDPK (Thiamine diphosphokinase): AMP C10H12N5O7P + H+ + Thiamine diphosphate = ATP C10H12N5O13P3 + Thiamin
- BiGG TMDPK_1 (Thiamine diphosphokinase): AMP C10H12N5O7P + Thiamine diphosphate = ATP C10H12N5O13P3 + Thiamin
- KEGG R00619 (ATP:thiamine diphosphotransferase): ATP + Thiamine <=> AMP + Thiamin diphosphate
- MetaCyc THIAMIN-PYROPHOSPHOKINASE-RXN: thiamine + ATP => H+ + thiamine diphosphate + AMP
- Rhea 11576: thiamine + ATP = thiamine diphosphate + AMP + H(+)
- ModelSEED rxn00440 (ATP:thiamine diphosphotransferase; ATP:thiamin pyrophosphotransferase; R00619; TPTase; Thiamine pyrophosphokinase; thiamin kinase; thiamin pyrophosphokinase; thiamin pyrophosphotransferase; thiamin:ATP pyrophosphotransferase; thiamine diphosphokinase; thiamine pyrophosphokinase; thiaminokinase): ATP + Thiamin = AMP + TPP + H+
- ModelSEED rxn32226 (Thiamine pyrophosphokinase; ATP:thiamin pyrophosphotransferase; ATP:thiamine diphosphotransferase; TPTase; rxn1561_p; thiamin kinase; thiamin pyrophosphokinase; thiamin pyrophosphotransferase; thiamin:ATP pyrophosphotransferase; thiamine diphosphokinase; thiamine pyrophosphokinase; thiaminokinase): ATP + Thiamin = AMP + TPP + H+
- VMH TMDPK: ATP + Thiamin => h + AMP + Thiamine diphosphate
